Riboflavin biosynthesis in Chlamydia trachomatis serovar D (strain ATCC VR-885 / DSM 19411 / UW-3/Cx)

Class: Cofactor biosynthesis

Sub-pathway: 2-hydroxy-3-oxobutyl phosphate from D-ribulose 5-phosphate
Step 1 of 1: Riboflavin biosynthesis protein RibBA, gene ribBA (CT_731), UniProt O84736, EC 4.1.99.12, 3.5.4.25
  D-ribulose 5-phosphate = (2S)-2-hydroxy-3-oxobutyl phosphate + formate + H(+) [RHEA:18457]
  GTP + 4 H2O = 2,5-diamino-6-hydroxy-4-(5-phosphoribosylamino)-pyrimidine + formate + 2 phosphate + 3 H(+) [RHEA:23704]
  Cofactors: Mg(2+), Mn(2+), Zn(2+)
  Evidence for the pathway: by sequence model

Sub-pathway: 5-amino-6-(D-ribitylamino)uracil from GTP
Step 1 of 4: Riboflavin biosynthesis protein RibBA, gene ribBA (CT_731), UniProt O84736, EC 4.1.99.12, 3.5.4.25
  D-ribulose 5-phosphate = (2S)-2-hydroxy-3-oxobutyl phosphate + formate + H(+) [RHEA:18457]
  GTP + 4 H2O = 2,5-diamino-6-hydroxy-4-(5-phosphoribosylamino)-pyrimidine + formate + 2 phosphate + 3 H(+) [RHEA:23704]
  Cofactors: Mg(2+), Mn(2+), Zn(2+)
  Function: Catalyzes the conversion of D-ribulose 5-phosphate to formate and 3,4-dihydroxy-2-butanone 4-phosphate.
  Function: Catalyzes the conversion of GTP to 2,5-diamino-6-ribosylamino-4(3H)-pyrimidinone 5'-phosphate (DARP), formate and pyrophosphate.
  Evidence for the pathway: by sequence model
Step 2 of 4: Riboflavin biosynthesis protein RibD, gene ribD (CT_730), UniProt O84735, EC 3.5.4.26, 1.1.1.193
  2,5-diamino-6-hydroxy-4-(5-phosphoribosylamino)-pyrimidine + H2O + H(+) = 5-amino-6-(5-phospho-D-ribosylamino)uracil + NH4(+) [RHEA:21868]
  5-amino-6-(5-phospho-D-ribitylamino)uracil + NADP(+) = 5-amino-6-(5-phospho-D-ribosylamino)uracil + NADPH + H(+) [RHEA:17845]
  Cofactors: Zn(2+)
  Function: Converts 2,5-diamino-6-(ribosylamino)-4(3h)-pyrimidinone 5'-phosphate into 5-amino-6-(ribosylamino)-2,4(1h,3h)-pyrimidinedione 5'-phosphate.
Step 3 of 4: Riboflavin biosynthesis protein RibD, gene ribD (CT_730), UniProt O84735, EC 3.5.4.26, 1.1.1.193
  2,5-diamino-6-hydroxy-4-(5-phosphoribosylamino)-pyrimidine + H2O + H(+) = 5-amino-6-(5-phospho-D-ribosylamino)uracil + NH4(+) [RHEA:21868]
  5-amino-6-(5-phospho-D-ribitylamino)uracil + NADP(+) = 5-amino-6-(5-phospho-D-ribosylamino)uracil + NADPH + H(+) [RHEA:17845]
  Cofactors: Zn(2+)
  Function: Converts 2,5-diamino-6-(ribosylamino)-4(3h)-pyrimidinone 5'-phosphate into 5-amino-6-(ribosylamino)-2,4(1h,3h)-pyrimidinedione 5'-phosphate.

Sub-pathway: riboflavin from 2-hydroxy-3-oxobutyl phosphate and 5-amino-6-(D-ribitylamino)uracil
Step 1 of 2: 6,7-dimethyl-8-ribityllumazine synthase, gene ribH (CT_732), UniProt O84737, EC 2.5.1.78
  (2S)-2-hydroxy-3-oxobutyl phosphate + 5-amino-6-(D-ribitylamino)uracil = 6,7-dimethyl-8-(1-D-ribityl)lumazine + phosphate + 2 H2O + H(+) [RHEA:26152]
  Evidence for the pathway: by sequence model
Step 2 of 2: Riboflavin synthase, gene ribE (CT_405), UniProt O84410, EC 2.5.1.9
  2 6,7-dimethyl-8-(1-D-ribityl)lumazine + H(+) = 5-amino-6-(D-ribitylamino)uracil + riboflavin [RHEA:20772]
  Function: Catalyzes the dismutation of two molecules of 6,7-dimethyl-8-ribityllumazine, resulting in the formation of riboflavin and 5-amino-6-(D-ribitylamino)uracil.
